Pathway figure: Compendium of Information on the Lysosome
Paper: A Compendium of Information on the Lysosome. Nadia Bouhamdani, et al. Front Cell Dev Biol. 2021;9:798262. PMC8714965, F5
Automatic matches of the figure's words to Homo sapiens gene names (unchecked): ARL8B, SLC38A9, ULK1, ATG13, TSC2, TSC1, PDK1
Automatic matches of the figure's words to Mus musculus gene names (unchecked): Arl8b, Slc38a9, Ulk1, Atg13, Mtor, Tsc2, Tsc1, Pdk1

Caption: Lysosomes - Nutrient sensors via mTOR and autophagy regulation. The lysosomes receive information from the extracellular environment and generates a signaling response mediated by the activation of mTORC1. Two major independent signals regulate mTOR activity; growth-factor receptors and amino acids. (A) Growth factor receptors activate mTOR through PI3K and AKT pathways and leads to tuberous sclerosis complex (TSC1/2) and Rheb. mTOR is brought in proximity to its activator Rheb by both the Ragulator complex and Rag GTPases in response to elevated amino acid contents. Activated mTORC1 phosphorylates S6K and 4EBP1 and activates protein synthesis while inactivating mTORC1 by starvation inhibits anabolic processes and activates autophagy. (B) In the absence of nutrients and amino acids, Ragulator can activate catabolic pathways such as LKB1-AMPK signaling pathway through the scaffold Axin. The population of these lysosomes are thus located in the perinuclear area. (C) In the presence of nutrients and growth factors, the newly identified BORC complex and Axin dissociate from the Ragulator complex and leads to inactivation of catabolic processes (AMPK) and an association of BORC to the kinesin motors thus, increasing anterograde movement of lysosomes away for the microtubule organizing center (MTOC). *Adaptation of .
